Candidate Homo sapiens genes, from OCR of the figure and alias matching: MAPK8, MAPK12, ARNT, MIF, MAPK13, MAPK3, CD74, TP53, MAPK1, MAPK10, MAPK14, HIF1A, MAPK9, MAPK11

Caption: HIF-1α protein stabilization and transactivation activity induced by MIF is dependent on p53- and MAPK-dependent signaling pathway.
Paper: Macrophage Migration Inhibitory Factor Activates Hypoxia-Inducible Factor in a p53-Dependent Manner. Seiko Oda, et al. PLoS One. 2008;3(5):e2215. PMC2375051, F7
Pathway figure: Macrophage Migration Inhibitory Factor Activates Hypoxia-Inducible Factor in a p53-Dependent Manner
